Caption: Proposed pathway of Decachloroperylene (C20 carbon clusters) degradation by C. gallica, based on the identified metabolites through GC–MS analysis
Paper: Biodegradation of C20 carbon clusters from Diesel Fuel by Coriolopsis gallica: optimization, metabolic pathway, phytotoxicity. Dalel Daâssi, et al. 3 Biotech. 2021 May;11(5):214. PMC8044283, F5
Pathway figure: Biodegradation of C20 carbon clusters from Diesel Fuel by Coriolopsis gallica: optimization, metabolic pathway, phytotoxicity
